3-deoxy-manno-octulosonate cytidylyltransferase (KDSB, UniProt Q9C920)

Organism: Arabidopsis thaliana
Cofactors: Magnesium
EC: 2.7.7.38

Reactions catalysed
3-deoxy-D-manno-2-octulosonate + Cytidine triphosphate => CMP-3-deoxy-D-manno-octulosonate + Pyrophosphate

Function
3-deoxy-manno-octulosonate cytidylyltransferase is an enzyme localized to the mitochondrial outer membrane that catalyzes a reaction in the CMP-3-deoxy-D-manno-octulosonate (CMP-Kdo) pathway whereby 3-deoxy-D-manno-2-octulosonate (Kdo) is converted into CMP-3-deoxy-D-manno-octulosonate (CMP-Kdo). It requires a magnesium ion as a cofactor.